MNXR170678: reaction in the MetaNetX namespace

Reaction: N(4)-{beta-D-Gal-(1->4)-beta-D-GlcNAc-(1->2)-[beta-D-Gal-(1->4)-beta-D-GlcNAc-(1->4)]-alpha-D-Man-(1->3)-[beta-D-Gal-(1->4)-beta-D-GlcNAc-(1->2)-[beta-D-Gal-(1->4)-beta-D-GlcNAc-(1->6)]-alpha-D-Man-(1->6)]-beta-D-Man-(1->4)-beta-D-GlcNAc-(1->4)-beta-D-GlcNAc}-L-asparaginyl-[protein] (MNXM1090899) + CMP-N-acetyl-beta-neuraminate (MNXM1103953) = N(4)-{beta-D-Gal-(1->4)-beta-D-GlcNAc-(1->2)-[beta-D-Gal-(1->4)-beta-D-GlcNAc-(1->4)]-alpha-D-Man-(1->3)-[alpha-Neu5Ac-(2->3)-beta-D-Gal-(1->4)-beta-D-GlcNAc-(1->2)-[beta-D-Gal-(1->4)-beta-D-GlcNAc-(1->6)]-alpha-D-Man-(1->6)]-beta-D-Man-(1->4)-beta-D-GlcNAc-(1->4)-beta-D-GlcNAc}-L-asparaginyl-[protein] (MNXM1090900) + CMP (MNXM1103302)
Not balanced or not checked.
Compounds:
- N(4)-{beta-D-Gal-(1->4)-beta-D-GlcNAc-(1->2)-[beta-D-Gal-(1->4)-beta-D-GlcNAc-(1->4)]-alpha-D-Man-(1->3)-[beta-D-Gal-(1->4)-beta-D-GlcNAc-(1->2)-[beta-D-Gal-(1->4)-beta-D-GlcNAc-(1->6)]-alpha-D-Man-(1->6)]-beta-D-Man-(1->4)-beta-D-GlcNAc-(1->4)-beta-D-GlcNAc}-L-asparaginyl-[protein] (MNXM1090899; rheaG:14443)
- CMP-N-acetyl-beta-neuraminate (MNXM1103953; chebi:57812), C20H29N4O16P, charge -2, SMILES CC(=O)N[C@H]1[C@H]([C@H](O)[C@H](O)CO)O[C@](OP(=O)([O-])OC[C@H]2O[C@@H](N3C=CC(N)=NC3=O)[C@H](O)[C@@H]2O)(C(=O)[O-])C[C@@H]1O
- N(4)-{beta-D-Gal-(1->4)-beta-D-GlcNAc-(1->2)-[beta-D-Gal-(1->4)-beta-D-GlcNAc-(1->4)]-alpha-D-Man-(1->3)-[alpha-Neu5Ac-(2->3)-beta-D-Gal-(1->4)-beta-D-GlcNAc-(1->2)-[beta-D-Gal-(1->4)-beta-D-GlcNAc-(1->6)]-alpha-D-Man-(1->6)]-beta-D-Man-(1->4)-beta-D-GlcNAc-(1->4)-beta-D-GlcNAc}-L-asparaginyl-[protein] (MNXM1090900; rheaG:14444)
- CMP (MNXM1103302; chebi:60377), C9H12N3O8P, charge -2, SMILES NC1=NC(=O)N([C@@H]2O[C@H](COP(=O)([O-])[O-])[C@@H](O)[C@H]2O)C=C1

The same reaction in each source database:
- Rhea 56264: N(4)-{beta-D-Gal-(1->4)-beta-D-GlcNAc-(1->2)-[beta-D-Gal-(1->4)-beta-D-GlcNAc-(1->4)]-alpha-D-Man-(1->3)-[beta-D-Gal-(1->4)-beta-D-GlcNAc-(1->2)-[beta-D-Gal-(1->4)-beta-D-GlcNAc-(1->6)]-alpha-D-Man-(1->6)]-beta-D-Man-(1->4)-beta-D-GlcNAc-(1->4)-beta-D-GlcNAc}-L-asparaginyl-[protein] + CMP-N-acetyl-beta-neuraminate = N(4)-{beta-D-Gal-(1->4)-beta-D-GlcNAc-(1->2)-[beta-D-Gal-(1->4)-beta-D-GlcNAc-(1->4)]-alpha-D-Man-(1->3)-[alpha-Neu5Ac-(2->3)-beta-D-Gal-(1->4)-beta-D-GlcNAc-(1->2)-[beta-D-Gal-(1->4)-beta-D-GlcNAc-(1->6)]-alpha-D-Man-(1->6)]-beta-D-Man-(1->4)-beta-D-GlcNAc-(1->4)-beta-D-GlcNAc}-L-asparaginyl-[protein] + CMP + H(+)
